EC 2.5.1.152: D-histidine 2-aminobutanoyltransferase

Reaction catalysed:
- D-histidine + S-adenosyl-L-methionine = (2S)-2-amino-4-{[(1R)-1-carboxy-2-(1H-imidazol-4-yl)ethyl]amino}butanoate + S-methyl-5'-thioadenosine + H(+)
Comments:
- The enzyme, characterized from the bacterium Staphylococcus aureus, participates in the biosynthesis of the metallophore staphylopine, which is involved in the acquisition of nickel, copper, and cobalt.
Class: Transferases (EC 2.-.-.-) > Transferring alkyl or aryl groups, other than methyl groups (EC 2.5.-.-) > Transferring alkyl or aryl groups, other than methyl groups (EC 2.5.1.-)
Rhea reactions: D-histidine + S-adenosyl-L-methionine = (2S)-2-amino-4-{[(1R)-1-carboxy-2-(1H-imidazol-4-yl)ethyl]amino}butanoate + S-methyl-5'-thioadenosine + H(+) (RHEA:59088)

Swiss-Prot proteins (1 in 1 organisms):
- Staphylococcus aureus (strain Mu50 / ATCC 700699): cntL (A0A0H3JXA8)
